Reaction: (Z)-but-2-enol + H(+) + NADPH = butan-1-ol + NADP(+)
Mass and charge balanced.
Compounds:
- (Z)-but-2-enol (MNXM1106171; metacycM:CPD-13230), C4H8O, charge 0, SMILES C/C=C\CO
- H(+) (MNXM1; mnx:PROTON), H, charge 1, SMILES [H+]
- NADPH (MNXM738702; chebi:57783), C21H26N7O17P3, charge -4, SMILES NC(=O)C1=CN([C@@H]2O[C@H](COP(=O)([O-])OP(=O)([O-])OC[C@H]3O[C@@H](N4C=NC5=C4N=CN=C5N)[C@H](OP(=O)([O-])[O-])[C@@H]3O)[C@@H](O)[C@H]2O)C=CC1
- butan-1-ol (MNXM3230; chebi:28885), C4H10O, charge 0, SMILES CCCCO
- NADP(+) (MNXM5; chebi:58349), C21H25N7O17P3, charge -3, SMILES NC(=O)C1=CC=C[N+]([C@@H]2O[C@H](COP(=O)([O-])OP(=O)([O-])OC[C@H]3O[C@@H](N4C=NC5=C4N=CN=C5N)[C@H](OP(=O)([O-])[O-])[C@@H]3O)[C@@H](O)[C@H]2O)=C1

The same reaction in each source database:
- ModelSEED: NADP + n-Butanol = NADPH + H+ + (Z)-2-buten-1-ol

Names: alcohol dehydrogenase [NAD(P)+]; ALCOHOL-DEHYDROGENASE-NADP+-RXN.c.metaexp.BUTANOL_CPD-13230_NADP_NADPH; alcohol dehydrogenase [NAD(P)]; alcohol:NAD(P)+ oxidoreductase; aldehyde reductase (NADPH/NADH); retinal reductase; alcohol dehydrogenase [NAD(P)(+)]
EC numbers: 1.1.1.71 (alcohol dehydrogenase [NAD(P)(+)])
Source identifiers: ModelSEED rxn35738
MetaNetX MNXR181074
